L-aminoadipate-semialdehyde dehydrogenase (LYS2, YBR115C, UniProt P07702); also called Alpha-aminoadipate reductase, Alpha-AR

Organism: Saccharomyces cerevisiae S288C
EC: 1.2.1.31, 1.2.1.95
General function: Involved in ligase activity
Specific function: Catalyzes the activation of alpha-aminoadipate by ATP- dependent adenylation and the reduction of activated alpha- aminoadipate by NADPH

Reactions
Aminoadipic acid + Adenosine triphosphate + holo-[LYS2 peptidyl-carrier-protein] => Pyrophosphate + Adenosine monophosphate + L-2-aminoadipyl-[LYS2 peptidyl-carrier-protein]
hydron + NADPH + L-2-aminoadipyl-[LYS2 peptidyl-carrier-protein] => NADP + holo-[LYS2 peptidyl-carrier-protein] + Allysine

Pathways
lysine metabolism (PW002420); Lysine biosynthesis (ec00300); Lysine degradation (ec00310)

Metabolites
Adenosine monophosphate; Adenosine triphosphate; NAD; NADH; Pyrophosphate; Aminoadipic acid; Allysine; NAD(+); NADPH; NADP; L-Allysine; hydron; water; L-2-aminoadipate

Gene Ontology
Function: cofactor binding; oxidoreductase activity, acting on the aldehyde or oxo group of donors; oxidoreductase activity, acting on the aldehyde or oxo group of donors, NAD or NADP as acceptor; catalytic activity; phosphopantetheine binding; substrate-specific transporter activity; ligase activity; acyl carrier activity; L-aminoadipate-semialdehyde dehydrogenase activity; binding; carboxylic acid binding; amino acid binding; oxidoreductase activity; transporter activity
Process: aspartate family amino acid metabolic process; metabolic process; cellular metabolic process; lysine metabolic process; cellular amino acid and derivative metabolic process; lysine biosynthetic process; cellular amino acid metabolic process; oxidation reduction

References
PMID 2013406, PMID 7900426, PMID 7813418, PMID 3542721, PMID 1626431, PMID 7916691, PMID 10320345, PMID 14562106, PMID 18407956